Transcription factor: Shox2 (SHOX homeobox 2)
Species: Mus musculus
Database: TRRUST v2
Content: regulatory links found by sentence-based text mining and checked by hand

Activated targets (1):
- Hcn4 (hyperpolarization-activated, cyclic nucleotide-gated K+ 4): PMID 26138475

Repressed targets (1):
- Nkx2-5 (NK2 homeobox 5): PMID 19166829, 21454626, 26138475

Targets, direction not stated (1):
- Bmp4 (bone morphogenetic protein 4): PMID 20858598
